Endoderm differentiation
Organism: Bos taurus. WikiPathways WP3240.
This pathway was inferred from Homo sapiens pathway WP2853 with a 39.0% conversion rate.
Classified as: regulatory pathway

Model depicting endoderm specification based on the literature and highly enriched gene expression profiles via comparison across dozens of independent induced and embryonic pluripotent stem cell lines, following differentiation to multiple lineages (ectoderm, mesoderm, endoderm, embryoid body). The underlying genomic data can be obtained from: 
https://www.synapse.org/#!Synapse:syn1773109

Interactions (the order is not curated; it follows the arrows of the diagram):
1. NOG is linked to BMP7
2. BMP7 -> BMPR-IA (BMPR1A)
3. BMPR-IA (BMPR1A) -> CTNNB1
4. CTNNB1 is linked to NOTCH1
5. CTNNB1 is linked to CDC73
6. NOTCH1 is linked to CTNNB1
7. CDC73 is linked to LEO1
8. LEO1 is linked to CTNNB1
9. LEO1 is linked to CDC73
10. LEO1 is linked to RTF1
11. RTF1 is linked to STAT1
12. RTF1 is linked to PAF1
13. RTF1 is linked to CDC73
14. RTF1 is linked to CTR9
15. STAT1 is linked to EXT1
16. PAF1 is linked to CDC73
17. PAF1 is linked to LEO1
18. PAF1 is linked to RTF1
19. CTR9 is linked to PAF1
20. CTR9 is linked to CDC73
21. CTR9 is linked to RTF1
22. CER1 is linked to WNT8A
23. TGFB1 is linked to SMAD3
24. TGFB1 is linked to SMAD2
25. TGFB1 -> SMAD4
26. TGFB1 -> PTHLH
27. SMAD3 is linked to NOTCH1
28. SMAD3 is linked to RAB38
29. SMAD3 is linked to DAB2
30. SMAD3 -| APC
31. SMAD3 is linked to EPB41L5
32. SMAD3 is linked to SMAD2
33. SMAD3 is linked to SMAD4
34. SMAD3 is linked to CTNNB1
35. SMAD3 is linked to FOXH1
36. SMAD3 is linked to BPTF
37. RAB38 is linked to SMAD2
38. RAB38 is linked to SMAD4
39. SMAD2 drives transcription or translation of NODAL
40. SMAD2 is linked to DAB2
41. SMAD2 is linked to EPB41L5
42. SMAD2 is linked to SMAD4
43. SMAD2 is linked to CTNNB1
44. SMAD2 is linked to FOXH1
45. SMAD2 is linked to BPTF
46. SMAD2 drives transcription or translation of NANOG
47. NODAL -> SMAD2
48. SMAD4 -| APC
49. SMAD4 is linked to SMAD3
50. SMAD4 is linked to CTNNB1
51. SMAD4 is linked to STAT1
52. SMAD4 is linked to GATA6
53. SMAD4 is linked to GATA4
54. APC is linked to SMAD2
55. APC is linked to CTNNB1
56. GATA6 is linked to NKX2-1
57. GATA6 is linked to GATA4
58. NKX2-1 is linked to MIXL1
59. GATA4 is linked to SMAD3
60. GATA4 is linked to SMAD2
61. GATA4 is linked to SMAD4
62. FOXH1 drives transcription or translation of NODAL
63. FOXH1 is linked to SMAD4
64. FOXH1 drives transcription or translation of BPTF
65. NANOG drives transcription or translation of NODAL
66. NANOG is linked to GDF3
67. NANOG drives transcription or translation of EOMES
68. NANOG is linked to BPTF
69. NANOG drives transcription or translation of POU5F1
70. NANOG is linked to CDC73
71. NANOG is linked to HOXA1
72. POU5F1 is linked to LAMC1
73. POU5F1 is linked to CTNNB1
74. POU5F1 is linked to BPTF
75. POU5F1 is linked to PAF1
76. POU5F1 is linked to SOX2
77. POU5F1 drives transcription or translation of NANOG
78. POU5F1 is linked to CDC73
79. POU5F1 is linked to LEO1
80. POU5F1 is linked to OTX2
81. SOX2 drives transcription or translation of DKK1
82. SOX2 drives transcription or translation of NOTCH1
83. SOX2 is linked to CTNNB1
84. SOX2 drives transcription or translation of NKX2-1
85. SOX2 is linked to PAF1
86. SOX2 drives transcription or translation of NANOG
87. SOX2 is linked to POU5F1
88. SOX2 is linked to CDC73
89. SOX2 is linked to LEO1
90. SOX2 drives transcription or translation of PTHLH
91. SOX2 is linked to CTR9
92. SOX2 drives transcription or translation of ONECUT1
93. ONECUT1 drives transcription or translation of FOXA2
94. ONECUT1 is linked to GR-A (NR3C1)
95. ONECUT1 -> HNF1B
96. FOXA2 drives transcription or translation of SOX2
97. FOXA2 drives transcription or translation of HHEX
98. FOXA2 drives transcription or translation of SIAH2
99. OTX2 is linked to MIXL1
100. OTX2 is linked to FOXA2
101. OTX2 is linked to LHX1
102. LHX1 is linked to FOXA2
103. HOXA1 is linked to PAX9
104. PAX9 is linked to TBX21
105. SFRP1 is linked to WNT8A
106. WNT3 -> DKK1 (PMID 18403408)
107. MIR653 -| MIR653 Targets (Induced in Stem Cells) (PLCH1, WDFY2, SESN1, DDAH1, PBX1, PARP8, HPRT1, TCF4, ACACA, TRERF1)
108. MIR653 -| MIR653 Targets (Induced in Ectoderm) (WDFY2, PARP8, RGS10, CUL4B, SESN1, SCHIP1, PLCH1, TRIM5, CEP250, PBX1, SLC2A12, C11orf30, ATP8B2, HPRT1, VAV3, TCF4)
109. MIR373 -| MIR373 Targets (Induced in Stem Cells) (RARG, GRHL2, ASCC3, NABP2, ZNF462, MBTD1, TOX, TRERF1)
110. MIR373 -| TOX3
111. MAP2K3 is linked to SMAD3
112. MAP2K3 is linked to SMAD2
113. MAP2K3 is linked to SMAD4
114. bta-mir-375 (MIR375) -| MIR375 Targets (Induced in Stem Cells) (UBR5, SOX21, C1QBP, ZIC3, TRIM71, DNMT3B, WDHD1, JARID2, CTBP2, MTF2, ZIC5, AEBP2, NCAPG2, ZNF281, GRHL2, TET1)
115. bta-mir-375 (MIR375) -| MIR375 Targets (Induced in Ectoderm) (ELK4, DIP2A, PIAS1, CRTC1, AHDC1, PBX3, NLK, BCORL1, ZFHX4)
116. MIR132 -| MIR132 Targets (Induced in Stem Cells) (SFMBT1, MBTD1, LRPPRC, TAF4B, TAF5, FOXO1, FOXN3, WWC1, AEBP2, SP4, RARG)
117. MIR132 -| MIR132 Targets (Induced in Ectoderm) (BTAF1, ZFHX4, PAX3, ZBTB17)
118. bta-mir-141 (MIR141) -| MIR141 Targets (Induced in Stem Cells) (CDYL, NME1, RFX7, RARG, FOXN3, NAA15, MBTD1, CTBP2, CEBPZ, WWC1, PBX1, KDM4A, SP4, TCF7L1, ZNF462, MAD2L2, AEBP2, ASCC3, TCEAL2, GLI2)
119. PRDM14 is linked to WNT8A
120. HOXC11 is linked to SMAD3
121. HOXC11 is linked to TBX21
122. CAND1 is linked to TNRC6C
123. TNRC6C is linked to PABPC1
124. SOX7 stimulates GATA6 (dashed line)
125. SOX7 stimulates GATA4 (dashed line)
126. FOXA1 is linked to DUSP4
127. DUSP4 is linked to APP
128. ELAVL1 is linked to DUSP5
129. EZH2 is linked to CTNNB1
130. EZH2 drives transcription or translation of ONECUT1
131. EZH2 drives transcription or translation of DUSP2
132. JARID2 is linked to GATA4
133. JARID2 drives transcription or translation of SOX17
134. SOX17 -| LEF1
135. SOX17 -| TCF7

Genes and proteins (143): STAT1, NANOG, CDYL, SFMBT1, UBR5, SOX21, C1QBP, BTAF1, ZIC3, PTHLH, EPB41L5, LAMC1, PRDM14, SMAD3, NME1, RTF1, RFX7, TGFB1, NODAL, RARG, BPTF, TRIM71, SOX17, FOXN3, GATA4, MBTD1, HNF1B, NAA15, PAX9, LRPPRC, LEO1, OTX2, CTBP2, CEBPZ, DAB2, WWC1, DNMT3B, SFRP1, GDF3, WDHD1, PBX1, KDM4A, NOTCH1, SP4, HOXA1, EXT1, PAF1, JARID2, PABPC1, EOMES, POU5F1, ONECUT1, TCF7L1, FOXA1, NKX2-1, CTNNB1, TCF7, MIXL1, ZNF462, CTR9, TAF4B, DUSP5, SMAD4, ZFHX4, TAF5, WNT8A, ELAVL1, MAD2L2, CER1, FOXA2, FOXO1, MTF2, DKK1, ZIC5, PAX3, APP, AEBP2, TNRC6C, BMPR1A, TBX21, SMAD2, NCAPG2, CAND1, BMP7, SOX2, ASCC3, NOG, ZBTB17, DUSP4, CDC73, ZNF281, LEF1, HOXC11, GRHL2, HHEX, GATA6, TET1, GLI2, LHX1, MIR653, ELK4, DIP2A, PIAS1, CRTC1, AHDC1, PBX3, NLK, BCORL1, PLCH1, WDFY2, PARP8, SESN1, RGS10, CUL4B, DDAH1, NABP2, ELP4, SCHIP1, TRIM5, CEP250, PHF6, HPRT1, TCF4, TOX3, SLC2A12, ACACA, TOX, TRERF1, ATP8B2, VAV3, MIR375, MIR141, MIR132, NR3C1, DUSP2, EZH2, FOXH1, SIAH2, RAB38, APC, SOX7, MAP2K3, WNT3

Diagram labels: Nucleus
Literature for components:
- DUSP2: PMID 23592794
- FOXH1: PMID 21741376
- SIAH2: PMID 24823357
- APC: PMID 20805471
- SOX7: PMID 15542856
- MAP2K3: PMID 22960178
References:
- Chappell et al. (2013) MYC/MAX control ERK signaling and pluripotency by regulation of dual-specificity phosphatases 2 and 7 Genes Dev. PMID 23592794
- Kim et al. (2011) Chromatin and transcriptional signatures for Nodal signaling during endoderm formation in hESCs Developmental Biology. PMID 21741376
- Kang et al. (2014) Siah ubiquitin ligases modulate nodal signaling during zebrafish embryonic development. Molecules and Cells. PMID 24823357
- Putzke et al. (2010) Repression of Wnt signaling by a Fer-type nonreceptor tyrosine kinase. Proc Natl Acad Sci USA. PMID 20805471
- Futaki et al. (2004) Sox7 plays crucial roles in parietal endoderm differentiation in F9 embryonal carcinoma cells through regulating Gata-4 and Gata-6 expression. Mol Cell Biol.. PMID 15542856
- Sui et al. (2012) FGF signaling via MAPK is required early and improves Activin A-induced definitive endoderm formation from human embryonic stem cells. Biochem Biophys Res Commun.. PMID 22960178
- Lewis SL et al. (2008) Dkk1 and Wnt3 interact to control head morphogenesis in the mouse. Development. PMID 18403408